EC 2.4.2.B13: NAD+-actin-arginine ADP-ribosyltransferase (BRENDA)
Reaction: NAD+ + [actin]-L-arginine177 = nicotinamide + [actin]-N-(ADP-D-ribosyl)-L-arginine177 + H+
Class: Transferases > Glycosyltransferases > Pentosyltransferases
Synonyms: C2 toxin, CD196 ADP-ribosyltransferase, CDT, iota toxin, VIP2